A biosynthetic gene cluster
Organism: Trichoderma virens (NCBI taxon 29875)
Biosynthetic class: other
Locus: LQCH01000001.1, positions 3928280-4005413
Annotation: completeness unknown, quality questionable, entry retired (Missing gene annotations).

References: doi:10.1002/slct.201703035

This cluster makes viridin (MIBiG BGC0002182).

Compounds
- viridin: SMILES C[C@]12[C@@H]([C@@H](C(=O)C3=COC(=C31)C(=O)C4=C2C=CC5=C4CCC5=O)OC)O; database ids npatlas:NPA015300, pubchem:94257